Pathway figure: Schematic illustration of the crosstalk between CAFs and cancer cells in the tumor microenvironment
Paper: Carcinoma-associated fibroblasts promote the stemness and chemoresistance of colorectal cancer by transferring exosomal lncRNA H19. Jing Ren, et al. Theranostics. 2018;8(14):3932-3948. PMC6071523, F8
Text mining of the figure suggests these Homo sapiens genes: H19, CTNNB1, TAM

Caption: Schematic illustration of the crosstalk between CAFs and cancer cells in the tumor microenvironment. Exosomes derived from CAFs were transferred to CRC cells. H19 was highly expressed in CAFs and enriched in the CAF-derived exosomes. H19 could activate the β-catenin pathway via acting as a competing endogenous RNA sponge for miR-141 in CRC, while miR-141 significantly inhibited the stemness of CRC cells.
